Ethambutol Drug Metabolism Action Pathway (SMP0142788)

Organism: Homo sapiens
Category: Metabolite Pathway / Drug Action

Compounds and other labels in the diagram:
Ethambutol